Gene expression of SOCS36E by STAT92E dimer ( JAK-STAT pathway and regulation pathway Diagram )

Organism: Homo sapiens
Source: INOH (Pathway Commons 12) MI0029152

References, PMID: 18848449, 16794031, 16461274

Steps in order:

Step 1. Binding
STAT92E dimer [nucleus] + SOCS36E [chromatin] → STAT92E dimer:SOCS36E [nucleus]
Where:
  STAT92E dimer = complex of STAT92E_p {phosphorylated}, STAT92E_p {phosphorylated}
  SOCS36E = complex of cording region (IMR_0003029) (DNA), GAS (IGS_0000018) (DNA)
  STAT92E dimer:SOCS36E = complex of SOCS36E, STAT92E dimer
References, PMID: 16794031, 16461274
Leads to: step 2

Step 2. Transcription
Template: cording region (IMR_0003029) (DNA) [chromatin]
Product: mRNA(SOCS36E) (IGS_0000040) [nucleus]
Regulated by: STAT92E dimer [nucleus]
References, PMID: 16461274
Leads to: step 3

Step 3. Translocation
mRNA(SOCS36E) (IGS_0000040) [nucleus] → mRNA(SOCS36E) (IGS_0000040) [cytosol]
References, PMID: 16461274
Leads to: step 4

Step 4. Translation
Template: mRNA(SOCS36E) (IGS_0000040)
Product: SOCS36E
Compartment: cytosol
References, PMID: 16461274

Participating genes (3): IGS_0000018, IGS_0000040, IMR_0003029
Drosophila melanogaster genes: Socs36E, Stat92E